type IV pili sensor histidine kinase and response regulator
KEGG ortholog K02487
Symbol: pilL

## Pathways
Two-component system

## Functional classification
KEGG pathway modules > Functional set > Environmental information processing > Two-component regulatory system > M00507  ChpA-ChpB/PilGH (chemosensory) two-component regulatory system
Two-component system > CheA family > ChpA-ChpB/PilGH
Bacterial motility proteins > Pilus system > Twitching motility proteins

## References
Whitchurch CB et al. Characterization of a complex chemosensory signal transduction system which controls twitching motility in Pseudomonas aeruginosa. Mol Microbiol 52:873-93 (2004) PMID:15101991 [Pseudomonas]
